TP53AIP1 (tumor protein p53 regulated apoptosis inducing protein 1)
Signalling relations curated in SPIKE. Organism: Homo sapiens.

Upstream: BCL2 inhibits (-) TP53AIP1 by physical interaction [Matsuda 2002, PMID 12019168]
Upstream: TP53 activates (+) TP53AIP1 by transcription regulation [Oda 2000, PMID 11030628]
Downstream: TP53AIP1 activates (+) apoptosome by indirect, acting on CYCS. p53AIP1 induced down-regulation of mitochondrial DeltaPsim and release of cytochrome c from mitochondria in human ce [Matsuda 2002, PMID 12019168]